Source: MetaCyc pathway diagram

Processes:
1. 2-oxoglutarate + O2 + 2'-deoxymugineate => CO2 + H+ + succinate + mugineate
   catalysed by: mugineic acid synthase
2. O2 + 2-oxoglutarate + mugineate => succinate + 3-epihydroxymugineate + CO2
   catalysed by: mugineic-acid 3-dioxygenase
3. 2-oxoglutarate + 2'-deoxymugineate + O2 => succinate + 3-epihydroxy-2'-deoxymugineate + H+ + CO2
   catalysed by: mugineic-acid 3-dioxygenase

This is the pathway hydroxylated mugineic acid phytosiderophore biosynthesis

Identifier: PWY-5925
